Pathway figure: Degradation of histidine
Paper: Uncovering metabolic pathways relevant to phenotypic traits of microbial genomes. Gabi Kastenmüller, et al. Genome Biol. 2009;10(3):R28-R28. PMC2690999, F9

Caption: Degradation of histidine. The pathways glutamate fermentation (fnc1) (red) and degradation of histidine to L-glutamate (histidine2) (black) describe (amino acid) degradations producing ammonia as an end product. Due to the reversibility of all its reactions, this also includes the pathway of biosynthesis of 5-formimino-THF (blue), which - inversely followed - describes the degradation of 5-formimino-THF to glutamate (c2). All three pathways are interconnected and can be interpreted as complete degradation of L-histidine to acetate and ammonia (NH3). Thereby, three moles of ammonia per mole of histidine are produced (green or turquoise boxes, respectively). As histidine2 includes an alternative route from L-histidine to glutamate (dashed line), one mole of ammonia is either produced by the conversion of N-carbamoyl-L-glutamate to L-glutamate or by the conversion of N-formimino-tetrahydrofolate to 5,10-methenyl-tetrahydrofolate.
